A mathematical model

Component x
  values: x = 2
  d(x)/dtime = {a1 / (k1 + y) - b1 * x if time >= 0 and time < 10000; a1 / (k1 + y) - b1 * x + kp if time >= 10000 and time < 10360; a1 / (k1 + y) - b1 * x if time >= 10360 and time < 11080; a1 / (k1 + y) - b1 * x + kp if time >= 11080 and time < 11440; a1 / (k1 + y) - b1 * x if time >= 11440 and time < 12520; a1 / (k1 + y) - b1 * x + kp if time >= 12520 and time < 12880}
Component y
  values: y = 1
  d(y)/dtime = epsilon * ((a2 + a3 * x) * y * z / (k2 + x^2) - b2 * y)
Component z
  values: z = 0.15
  d(z)/dtime = epsilon * delta * (a4 * x - (a5 * x * z / (k3 + x) + b3 * z))
Component model_parameters
  values: epsilon = 0.1, delta = 0.9, a1 = 0.05, a2 = 0.009, a3 = 0.675, a4 = 0.01, a5 = 0.005, b1 = 0.1, b2 = 0.3, b3 = 0.01, k1 = 0.1, k2 = 0.5, k3 = 0.025, kp = 0.5

This is Modeling of bone formation and resorption mediated by parathyroid hormone: response to estrogen/PTH therapy (CellML model).

Publication: PMID 12753937

Bone is a highly organised tissue which provides support and protection. In order to maintain its structural integrity, many new cells must be continually produced and, as such, bone provides an environment for hemopoiesis. Osteoblasts are responsible for the bone formation while osteoclasts are responsible for bone resorption. Knowledge of how the proliferation and differentiation of these two cell types are controlled is important for our understanding of the processes involved in the the growth and degeneration of the human skeleton. Throughout life the skeleton is being remodelled. After maximal skeletal mass has been reached the final adult phase begins, characterised by a continuous loss of boss mass, with the rate of loss increasing with age. Severe bone loss, together with the spontaneous fracturing of the remaining bone, characterised the condition known as osteoporosis.
The prevention and reversal of bone loss requires an in depth understanding of the remodelling process in bone, including the mechanisms underlying bone formation and resorption, and the effects of hormones such as estrogen and parathyroid hormone (PTH). Estrogen deficiency catalyses the pathogenesis of osteoporosis, and it is well established that estrogen administration can prevent post-menopausal bone loss. However, the mechanisms by which estrogen exerts these effects are not fully understood, and estrogen therapy is associated with certain risks and side effects.
To avoid the undesirable risks and side effects associated with estrogen therapy, PTH has been proposed as an alternative therapeutic agent that can replace lost bone and restore bone strength. However, while pulsatile PTH exposure results in bone formation, paradoxically, continuous PTH administration causes net bone loss. To date, the mechanisms underlying these two phenomena remain poorly understood. To address this issue Rattanakul et al. have developed a mathematical model which describes the differentiation of osteoblastic and osteoclastic populations in the bone, based on the differential effects of PTH. They also consider the effects of different estrogen treatment patterns.
The complete original paper reference is cited below:
Modeling of bone formation and resorption mediated by parathyroid hormone: response to estrogen/PTH therapy, Chontita Rattanakul, Yongwimon Lenbury, Nateetip Krishnamara, and David J. Wollkind, 2003, BioSystems, 70, 55-72. PubMed ID: 12753937
This model has been translated into three variant CellML models; the first represents the core model and describes changes in the concentration of PTH, the number of osteoclasts and the number of osteoblasts. The second model builds on this foundation to consider the effects of exogenous PTH administration - both continuous and pulsatile. Finally the third model considers the effects of estrogen administration.